PTEN (Homo sapiens): relations recorded in PhosphoSitePlus

PTEN has its phosphorylation controlled by ATM [PMID 23888040, 25701194]; CSNK2A1 [PMID 10866658, 11035045, 11431330, 12077256, 12297295, 12869565 and 40 more]; FGFR2 [PMID 11948419, 19345329, 22891331]; FGFR3 [PMID 11948419, 19345329, 22891331]; FRK [PMID 19345329]; GSK3B [PMID 12297295, 16107342, 19208634, 20940307, 24047694, 24275569 and 3 more]; INSR [PMID 18180459, 22891331, 23995781]; LCK [PMID 11948419, 19345329, 22891331]; LYN [PMID 11948419, 19345329, 22891331]; PLK1 [PMID 10866658, 11035045, 11431330, 12077256, 12869565, 14976311 and 29 more]; PLK3 [PMID 10866658, 11035045, 12297295, 16107342, 17565999, 19629644 and 9 more]; PRKCZ [PMID 10866658, 11035045, 11431330, 12077256, 12869565, 14976311 and 29 more]; ROCK1 [PMID 15793569]; SRC [PMID 11948419, 18180459, 19345329, 21532586, 22891331, 23995781 and 2 more]; STK11 [PMID 10866658, 11035045, 11431330, 12077256, 12869565, 14976311 and 29 more].
PTEN has its state changed by FRK [PMID 19345329]; ROCK1 [PMID 15793569].